pyochelin biosynthetic gene cluster from Burkholderia cepacia ATCC 25416 (MIBiG BGC0002678)

Organism: Burkholderia cepacia ATCC 25416 (NCBI taxon 983594)
Biosynthetic class: NRPS, Type I
Locus: CP012982.1, positions 2369503-2394756
Annotation: completeness unknown, quality questionable.

Compounds
pyochelin

Genes, in cluster order
APZ15_27885 (ALK21564.1; 483 aa, - strand): salicylate biosynthesis isochorismate synthase. predicted role: biosynthetic, additional; EC 5.4.4.2
APZ15_27890 (ALK21565.1; 101 aa, - strand): isochorismate-pyruvate lyase. predicted role: biosynthetic; domains IPL
APZ15_27895 (ALK21566.1; 257 aa, - strand): enantio-pyochelin biosynthetic protein PchC. predicted role: biosynthetic, additional; domain order Thioesterase
APZ15_27900 (ALK21567.1; 550 aa, - strand): 2,3-dihydroxybenzoate-AMP ligase. predicted role: biosynthetic, additional; domain order AMP-binding
APZ15_27905 (ALK21568.1; 313 aa, + strand): AraC family transcriptional regulator. predicted role: regulatory
APZ15_27910 (ALK21569.1; 1472 aa, + strand): non-ribosomal peptide synthetase. predicted role: biosynthetic; domain order PP-binding - Heterocyclization - AMP-binding - PCP
APZ15_27915 (ALK21570.1; 1824 aa, + strand): non-ribosomal peptide synthetase. predicted role: biosynthetic; domain order Heterocyclization - AMP-binding - PCP - Thioesterase
APZ15_27920 (ALK21571.1; 350 aa, + strand): oxidoreductase. predicted role: other
APZ15_27925 (ALK21572.1; 573 aa, + strand): multidrug ABC transporter permease. predicted role: transport
APZ15_27930 (ALK21573.1; 587 aa, + strand): glycosyl transferase family 2. predicted role: transport
APZ15_27935 (ALK21574.1; 740 aa, + strand): amino acid ABC transporter substrate-binding protein. predicted role: transport
APZ15_27940 (ALK21575.1; 87 aa, + strand): hypothetical protein
APZ15_27945 (ALK21576.1; 503 aa, + strand): hypothetical protein
APZ15_27950 (ALK22552.1; 414 aa, + strand): MFS transporter. predicted role: transport

References: PMID 29164069, doi:10.3389/fcimb.2017.00460